Synthesis of the 5,9,13-triol and the 5,10,13-triol by deoxygenation of taxusin
PMC3373433
